Alternative metabolic pathway (PEP shunt) for the conversion of malate to oxaloacetate in E
Functions of the Membrane-Associated and Cytoplasmic Malate Dehydrogenases in the Citric Acid Cycle of Escherichia coli. Michel E. van der Rest, et al. J Bacteriol. 2000 Dec;182(24):6892-6899. PMC94812, F4

Alternative metabolic pathway (PEP shunt) for the conversion of malate to oxaloacetate in E. coli.

Automatic matches of the figure's words to Homo sapiens gene names (unchecked): MFAP1, PAEP
